Organism: Homo sapiens
Source: CancerGeneCensus, chr band

Members (4):
1. BAX, BCL2L12, KLK2, POLD1

Category: 19q13.33